Left side:
- N-(pentanoyl)-L-tryptophan [N-(pentanoyl)-L-tryptophan(1-)]: CHEBI:747649; formula C16H19N2O3, charge -1
- ATP [ATP(4−)]: CHEBI:30616; formula C10H12N5O13P3, charge -4; SMILES Nc1ncnc2c1ncn2[C@@H]1O[C@H](COP(=O)([O-])OP(=O)([O-])OP(=O)([O-])[O-])[C@@H](O)[C@H]1O
Right side:
- 2-butyl-4-[(1H-indol-3-yl)methyl]-4,5-dihydro-1,3-oxazol-5-one [2-butyl-4-[(1H-indol‐3-yl)methyl]-4,5‐dihydro-1,3‐oxazol-5-one]: CHEBI:747702; formula C16H18N2O2, charge 0
- AMP [adenosine 5'-monophosphate(2−)]: CHEBI:456215; formula C10H12N5O7P, charge -2; SMILES Nc1ncnc2c1ncn2[C@@H]1O[C@H](COP(=O)([O-])[O-])[C@@H](O)[C@H]1O
- diphosphate [diphosphate(3−)]: CHEBI:33019; formula HO7P2, charge -3; SMILES O=P([O-])([O-])OP(=O)([O-])O
Status: approved, chemically balanced.

Literature: PMID:41429352

These participants make up RHEA:88527: N-(pentanoyl)-L-tryptophan + ATP = 2-butyl-4-[(1H-indol-3-yl)methyl]-4,5-dihydro-1,3-oxazol-5-one + AMP + diphosphate
Specific form of: an N-(fatty acyl)-L-tryptophan + ATP = 2-alkyl-4-[(1H-indol-3-yl)methyl]-4,5-dihydro-1,3-oxazol-5-one + AMP + diphosphate (RHEA:88275)
